Pgs1 (MGI:MGI:1921701)
Organism: Mus musculus
Type: Gene Ontology causal activity model

Other statements:
- Pgs1 (located in mitochondrion) [PMID 18614015]